Protein lipoylation via endogenous pathway in Paracoccidioides lutzii (strain ATCC MYA-826 / Pb01) (Paracoccidioides brasiliensis)

Class: Protein modification

Sub-pathway: protein N(6)-(lipoyl)lysine from octanoyl-[acyl-carrier-protein]
Step 2 of 2: Lipoyl synthase, mitochondrial, gene PAAG_05935, UniProt C1H594, EC 2.8.1.8
  [[Fe-S] cluster scaffold protein carrying a second [4Fe-4S](2+) cluster] + N(6)-octanoyl-L-lysyl-[protein] + 2 oxidized [2Fe-2S]-[ferredoxin] + 2 S-adenosyl-L-methionine + 4 H(+) = [[Fe-S] cluster scaffold protein] + N(6)-[(R)-dihydrolipoyl]-L-lysyl-[protein] + 4 Fe(3+) + 2 hydrogen sulfide + 2 5'-deoxyadenosine + 2 L-methionine + 2 reduced [2Fe-2S]-[ferredoxin] [RHEA:16585]
  Cofactors: [4Fe-4S] cluster
  Location: Mitochondrion
  Evidence for the pathway: by sequence model
